# Fatty acid transport protein 4
Class: transporter
Family: SLC27 family of fatty acid transporters
Genes: human SLC27A4; mouse Slc27a4; rat Slc27a4

Ligands:
1. compound 1l [PMID: 16644217] (inhibitor, inhibition; pIC50 7.1; human; PMID 16644217)

Rank order of potency: palmitic acid > oleic acid > butyric acid, γ-linolenic acid > arachidonic acid |palmitic acid , oleic acid > γ-linolenic acid > octanoic acid (Human)